MNXR207155: reaction in the MetaNetX namespace

Reaction: (9Z)-octadecenoyl-CoA (MNXM1364155) + 2 H(+) (MNXM1) + sn-glycerol 3-phosphate (MNXM66) = 1-octadec-9-enoylglycero-3-phosphate (MNXM1370515) + CoA (MNXM727276)
Mass and charge balanced.

The same reaction in each source database:
- VMH r1188: Octadecenoyl-CoA (n-C18:1CoA) + Glycerol 3-phosphate => Coenzyme A + 1-(9Z-Octadecenoyl)-Sn-Glycero-3-Phosphate
